Organism: Vibrio vulnificus (strain CMCP6)

Member: Cobyric acid synthase, gene cobQ (VV2_0330), UniProt Q8D737
  Function: Catalyzes amidations at positions B, D, E, and G on adenosylcobyrinic A,C-diamide. NH(2) groups are provided by glutamine, and one molecule of ATP is hydrogenolyzed for each amidation.
  Evidence for the pathway: by sequence model

Sub-pathway: adenosylcobalamin from cob(II)yrinate a,c-diamide
Step 7 of 7: Adenosylcobinamide-GDP ribazoletransferase, gene cobS (VV1_2787), UniProt Q8D922, EC 2.7.8.26
  alpha-ribazole + adenosylcob(III)inamide-GDP = adenosylcob(III)alamin + GMP + H(+) [RHEA:16049]
  alpha-ribazole 5'-phosphate + adenosylcob(III)inamide-GDP = adenosylcob(III)alamin 5'-phosphate + GMP + H(+) [RHEA:23560]
  Cofactors: Mg(2+)
  Location: Cell inner membrane; Multi-pass membrane protein
  Function: Joins adenosylcobinamide-GDP and alpha-ribazole to generate adenosylcobalamin (Ado-cobalamin). Also synthesizes adenosylcobalamin 5'-phosphate from adenosylcobinamide-GDP and alpha-ribazole 5'-phosphate.
  Evidence for the pathway: by sequence model

Pathway: adenosylcobalamin biosynthesis (cofactor biosynthesis) in Vibrio vulnificus (strain CMCP6).
